Curated chemical-gene interactions, Comparative Toxicogenomics Database
Organism: Homo sapiens

Effects on cell and tissue processes:
- the compound inhibits the reaction [2,2',4,6,6'-pentachlorobiphenyl results in increased positive regulation of cell migration], in Endometrium, Stromal Cells, Cells, Cultured (PMID 29535049)

Compound: NNGH compound (MeSH C583689)
